Characterization of the diastaphenazine/izumiphenazine C biosynthetic gene cluster from plant endophyte Streptomyces diastaticus W2
Characterization of the diastaphenazine/izumiphenazine C biosynthetic gene cluster from plant endophyte Streptomyces diastaticus W2. Junli Dong, et al. Microb Biotechnol. 2022 Apr;15(4):1168-1177. PMC8966011, F1

Gene organization of the dap cluster (A) and the proposed biosynthetic pathway (B) of diastaphenazine (1) and izumiphenazines C (2). E4P: D‐erythrose 4‐phosphate; PEP: phosphoenolpyruvate; DAHP: 3‐deoxy‐D‐arabinoheptulosonate‐7‐phosphate; CHA: chorismic acid; ADIC: 2‐amino‐2‐desoxyisochorismate; DHHA: trans‐2,3‐dihydro‐3‐hydroxyanthranlic acid; AOCHC: 6‐amino‐5‐oxo‐cyclohex‐ 2‐ene‐1‐carboxylic acid; HHPDC: hexahydrophenazine‐1,6‐dicarboxylic acid; PCA: phenazine‐1‐carboxylic acid; PDC: phenazine‐1,6‐dicarboxylic acid; DHP: 1,6‐dihydroxyphenazine; 3: para‐aminobenzoic acid; 5: 4‐methylaminobenzoic acid.
